C1b-C1c:*-S2a:C1c+C6a-C1c+C6a
KEGG reaction class RC03217 (atom-type changes at the reaction centre, the different atoms and the matched atoms)

## Substrate-product pairs
[Ribosomal protein uS12]-L-aspartate / [Ribosomal protein uS12]-3-methylthioaspartate

## Reactions
[Ribosomal protein uS12]-L-aspartate + Sulfur donor + 2 S-Adenosyl-L-methionine + Reduced acceptor <=> [Ribosomal protein uS12]-3-methylthioaspartate + S-Adenosyl-L-homocysteine + L-Methionine + 5'-Deoxyadenosine + Acceptor (R10652)

## Orthologs
ribosomal protein S12 methylthiotransferase [EC:2.8.4.4] (K14441)
